Organism: Arabidopsis thaliana (Mouse-ear cress)

Sub-pathway: N-carbamoylputrescine from agmatine
Step 1 of 1: Agmatine deiminase, gene AIH (At5g08170), UniProt Q8GWW7, EC 3.5.3.12
  agmatine + H2O => N-carbamoylputrescine + NH4(+) [RHEA:18037] PMID:12782327, PMID:12914918
  Regulation: Inhibited by N-ethylmaleimide and iodoacetamide.
  Function: Mediates the hydrolysis of agmatine into N-carbamoylputrescine in the arginine decarboxylase (ADC) pathway of putrescine biosynthesis, a basic polyamine.
  Evidence for the pathway: curator inference

Sub-pathway: putrescine from N-carbamoylputrescine (amidase route)
Step 1 of 1: N-carbamoylputrescine amidase, gene CPA (At2g27450), UniProt Q8VYF5, EC 3.5.1.53
  N-carbamoylputrescine + H2O + 2 H(+) => putrescine + NH4(+) + CO2 [RHEA:22284] PMID:12435743
  Function: Involved in polyamine biosynthesis (PubMed:12435743). Catalyzes the hydrolysis of N-carbamoylputrescine to produce putrescine and ammonia (PubMed:12435743).
  Evidence for the pathway: curator inference

Sub-pathway: putrescine from agmatine
Step 1 of 1: Arginase 1, mitochondrial, gene ARGAH1 (At4g08900), UniProt P46637, EC 3.5.3.1, 3.5.3.11
  L-arginine + H2O = urea + L-ornithine [RHEA:20569] PMID:32754173
  agmatine + H2O = urea + putrescine [RHEA:13929] PMID:28716421
  Cofactors: Mn(2+)
  Location: Mitochondrion
  Evidence for the pathway: curator inference (PMID:28716421)
Step 1 of 1: Arginase 2, chloroplastic/mitochondrial, gene ARGAH2 (At4g08870), UniProt Q9ZPF5, EC 3.5.3.1, 3.5.3.11
  L-arginine + H2O = urea + L-ornithine [RHEA:20569] PMID:35752016
  agmatine + H2O = urea + putrescine [RHEA:13929] PMID:28716421
  Cofactors: Mn(2+)
  Regulation: Activated by dioleoyl phosphatidic acid and 1,2-distearoyl-sn-glycero-3-phosphate (PubMed:35752016). Phosphatidylcholine and phosphatidylserine have no effect on activity (PubMed:35752016).
  Location: Mitochondrion. Plastid, chloroplast
  Evidence for the pathway: curator inference (PMID:28716421)

Pathway: putrescine biosynthesis via agmatine pathway (amine and polyamine biosynthesis) in Arabidopsis thaliana (Mouse-ear cress).
